# yraR

Organism: Escherichia coli K-12 MG1655
Source: RegulonDB 14.5
Location: 3298211-3298846, reverse strand
Promoter sequences: the transcription start is the capital letter

Genes in order:
1. yraR (b3152): putative nucleoside-diphosphate-sugar epimerase

Transcription units:
- yraR, from promoter yraRp, start -51 from yraR, sequence tgcattggatgaggcgaatttcccacaatcggggataattacctcatggtctattaagccTggtgcatgagccgtggagcg. Weak evidence.
